# GCN4 regulon (part 4 of 13)

Organism: Saccharomyces cerevisiae S288c
Source: YEASTRACT+
Targets: 6617 genes: 1210 with DNA binding evidence, 6584 with expression evidence, 1177 with both
Sign: positive means that the factor raises the gene's expression

CYK3, TRM3, RRP42, PHO2, NSE4, QRI1, GET3, BUG1, SNU23, PMT5, SRP14, RAM1, NUR1, ASM4, LUC7, NDE2, THI3, AHK1, COX9, IDP1, PEX19, UBC9, SLC1, SIT4, FAD1,
MTF2, NAT1, PRP9, MRX9, RPN4, TSC13, YDL012C, APC11, PTC1, MED2, RMD1, SOK1, PSF1, DAS2, FAL1, NSI1, MRH1, ENA5, RSM10, HEM13, VMS1, TPI1, PST1, EMC10, YOS9,
AIM7, OCA6, PPH3, SED1, SHU2, RRP8, RRP1, SLU7, RLI1, GRX3, BMH2, ARX1, TMN2, FOB1, ALT2, TMA64, APC4, DPB4, INO2, HPR1, MTQ2, TAF12, SWI5, CTH1, GIR2,
ENT5, ACL4, NBP2, CWC15, TRM82, STB3, HSP42, ARG82, UBC1, SDH4, CDC1, UPS3, SND1, SLY1, NUP42, MSS116, RKM2, VPS64, SPC19, RAV2, MSS4, GCD6, AHA1, YDR222W, CRF1,
ADK1, PCF11, IVY1, HEM1, RTN1, FMN1, SEC26, YDR239C, SNU56, PRP28, MNN10, TRS23, YDR249C, BTT1, RMD5, CTA1, RKM4, HEL2, CIA1, DON1, PHM6, MRX10, ZIP1, NSE3, SRP101,
DPL1, MHR1, PRO1, CFT1, CPR5, PMT7, SSF2, RAD34, ASP1, YSP2, SKP1, PEX3, UBX5, GPI8, RQC1, MRPS28, HXT3, SVF1, TRR1, BCP1, CTS2, VPS74, ARH1, NKP1, RVS167,
SAC7, IAT4, SHE9, RPT3, STE14, RRP17, YDR415C, RAD30, SIP1, RPN9, TIF35, NPL3, GPI17, GPI19, THI74, LRS4, ECM11, ADA2, UTP6, TFB3, MRPL28, STP1, RMT2, SDC1, SNF1,
SNM1, CWC21, KRE2, MZM1, SEC20, GMC1, EUG1, SPS2, API2, HLR1, QCR7, APA2, IRC4, YEL073C, DLD3, AVT2, NPR2, PCM1, MAK10, VMA8, RML2, FRD1, GTA1, UTR2, UTR4,
RAD23, HYP2, SPF1, SNU13, URA3, EDC3, VAC8, YEA6, WBP1, MNN1, NOP16, FMP52, NUG1, SEC3, YER010C, PRE1, HEM14, BIM1, AFG3, GCD11, GAL83, MIG3, SMB1, ZRG8, YER034W,
PHM8, SAH1, CAJ1, TPA1, RSM18, PIC2, GPP2, VHR2, ICL1, MOT2, ICP55, YER079W, AIM9, UTP7, IES5, PUP3, SHC1, PRS2, UBC6, AST2, SSA4, NUP157, KAP123, LSM4, SLX8,
AVT6, GLO3, YCK3, RSP5, NSA2, LCP5, PMD1, GLC7, YER134C, COX15, DDI1, SCC4, PEA2, UBP3, SPT2, CHD1, CCA1, ADK2, RAD3, ECM32, COS4, AAD6, DAK2, EMP47, RGD2,
LAM5, HAC1, AGX1, BST1, GAT1, PAU5, LPD1, CDC4, SEC4, SPB4, LOC1, RPN11, YFH7, FAR7, GCN20, UBP6, AIP5, YFR018C, ROG3, ULI1, CDC14, PHO4, CDC26, RSC8, ERJ5,
KEG1, IRC6, MRX20, PRE4, RET2, RPN12, IRC7, YFR057W, COS12, YGL262W, VEL1, ZRT1, PDE1, BRR6, RAI1, TAD1, DOC1, CSE1, HAP2, TAN1, EMC4, VRG4, COG1, EDC1, SKI8,
NCS6, MIG2, SIP2, SPT16, CHC1, POX1, KEX1, DSD1, HOS2, MPT5, BUD13, NUP49, ROK1, SUA5, YRB30, YGL159W, ARI1, CDC43, TIP20, YGL140C, FLC3, YGL138C, SEC27, ITC1, SOH1,
SCS3, MON1, NAB2, PRP43, COQ8, CDC20, NSA1, CUE3, YGL108C, VPS73, YGK1, LSG1, SRM1, VPS45, NBP35, MMS2, LCL3, MIY3, MPC1, KXD1, DBP3, HNM1, HSF1, ALG2, RAD6,
GEP7, SDS23, TYW3, TIF4632, RPT6, RIM8, RNA15, HEM2, AGA2, CGR1, CWH41, PGD1, PIB2, ALK1, GET1, ATE1, KAP122, BIL2, PUF4, SCL1, MPO1, PMA1, COG7, ERG26, SWC4,
SEC9, SNU71, EAT1, YGR017W, MTL1, MSP1, YGR035C, ORM1, KSS1, SCM4, FMP48, MCO32, PEF1, VHT1, GID10, YGR067C, UPF3, SMD1, PAC10, SLX9, TOM20, GCD2, MRP13, CTT1, PRP31,
VAS1, RRP46, MDR1, PCP1, NOP7, VMA21, VOA1, SHY1, YGR117C, NUP57, PPT1, YGR126W, YGR127W, UTP8, SYF2, FHN1, PHB1, PEX4, PRE9, LSB1, BTN2, SKN1, GPC1, GTO1, CYS4,
PTI1, CHO2, MTR3, RTS3, GTR2, TRS65, PSD2, RBG2, CBP4, ERG1, ATF2, HGH1, TDH3, SKI6, PMT6, YCH1, TDA10, TRX2, YGR210C, ZPR1, RPS0A, GPI1, CCH1, CRM1, DIE2,
SMI1, LSC2, SDA1, BRF1, CPD1, PUP2, COQ6, APL6, BUD32, SAY1, MES1, YGR266W, HUA1, YGR273C, RTT102, CWC22, UPA1, ERV29, ZUO1, BIO2, COS6, ECM34, YHL042W, SBP1, ECM29,
NPR3, SPO11, AIM17, YHL017W, DUR3, YLF2, OTU2, YAP3, SHU1, MRP4, OSH7, TCD1, GPA1, ERG11, VPS29, YSC83, YHR022C, RPN1, DAP2, NEL1, BRL1, SRB2, DOG1, INM1, YHK8,
SMF2, COX6, CUP1-1, CPR2, VMA22, GIC1, RPP1, PAN5, SSZ1, RRP3, SSF1, RRP4, PPE1, PTC7, IPI1, NAM8, YNG2, GEP4, TRR2, CTM1, BZZ1, COX23, ECM14, NSG1, SPL2,
DCD1, IMP3, PEX28, SPO12, LAM1, REC104, PEX18, SOL3, DNA2, THP2, MTG2, DBP8, NMD3, SVP26, RGD3, KOG1, IKI1, GPI16, CTF8, LNP1, RIX1, PPX1, MNL1, SCH9, SKN7,
YHR213W, IMD2, VTH1, SUC2, SMU2, POT1, AIM20, VPR1, ESL1, SSL2, CCT2, TPM2, TMA108, VHS2, FLX1, ASG1, RRT14, SIM1, RPI1, RHO3, PRM5, NUP159, POR2, HOS4, HPM1,
YIL108W, MOB1, SHQ1, XBP1, SGA1, FMC1, FYV10, BMT5, PRK1, ICE2, AVT7, KTR7, RPN2, SER33, SPO22, RNR3, YRB2, YIL060W, DFG10, PKP1, GVP36, TED1, CKA1, ULP2, EMC5,
TIM44, RPB3, HIS6, MNT3, TIR3, NAS2, YIA6, SGN1, EGH1, PRI1, FLO11, DAL81, INA22, MND2, YVH1, DCG1, DAL7, YPS6, YJL213W, OPT1, RCY1, ECM25, ELO1, CDC6, MNN11,
ATG27, KRE9, CPS1, QCR8, JJJ2, HSP150, YJL132W, AIM23, TRK1, GCD14, MTC1, PHO86, NCA3, CCT7, PAM16, LSB6, CHS6, YJL027C, APS3, BBC1, CCT3, RPC17, NOP9, CCT8, MRX12,
SAG1, SUI2, MHO1, MET3, GPI14, TES1, CPR7, HUL4, MLO127, URB2, NUP85, VPS55, TAH11, CYC1, ISY1, RAD7, HIT1, YJR056C, CDC8, PTK2, CBF1, RPA12, ARP3, RFC2, HAM1,
NPA3, HOC1, CDC11, MIR1, ACF4, YJR084W, STE18, EMC2, FIP1, YJR098C, ADO1, YMR1, RSM7, TDA4, JHD2, YJR124C, VPS70, IML1, HOM6, IPA1, YJR142W, HMS2, BAT2, DAN1, YKL222C,
URA1, OXP1, CBT1, LOS1, EAP1, PEX1, YKT6, SDS22, ACP1, DPH2, PXA2, SPE1, LOT5, ZRT3, TPO5, SNU114, EBP2, TPK3, MCD4, PIR1, ELF1, APE2, SRP102, GPM1, NNR2,
DBR1, SDH1, RPT1, RPC25, LTV1, APL2, PMU1, PGM1, SRP21, OAC1, VPH2, ABF1, GFA1, APE1, MIF2, CAB3, CYT2, SRX1, RRP14, DHR2, PSG1, STB6, YET1, MNR2, MSN4,
FBA1, MPE1, OAR1, SFK1, LPX2, ANR2, VPS24, NFU1, TUL1, TFA1, PAN3, MAK11, SPT23, SWD2, URB1, MRT4, LAC1, BYE1, DID4, VPS1, YKR005C, MRPL13, MEH1, YPT52, HEL1,
YKR018C, VPS51, RPC37, SAP190, SET3, GMH1, SPC34, GAP1, SHB17, NAP1, TRK2, TRM2, GLG1, UTP30, BET3, DRE2, VPS501, MTD1, RPF2, MRPL20, PRP16, OMA1, TVP38, SRP40, MLP1,
SKG1, FLO10, AYT1, YCT1, YLL054C, YBT1, RNP1, SDH2, UBI4, IRC19, POM33, KNS1, PUF3, SOF1, PSR1, LMO1, YLR001C, CMS1, THI73, SSK1, NSE1, LOT6, YLR012C, GAT3, PPR1,
PML1, SNF7, SED5, RSC58, NFG1, RPS0B, FCF2, IES3, NRS1, MNL2, BMT6, PER33, SPC3, FYV7, RFU1, RPL10, SIC1, EMP46, EMP70, RAX2, ARP6, CSF1, GAA1, XDJ1, GIS3,
IOC2, APC9, REX3, AHP1, CCW12, HOG1, MSL5, CLF1, ZRT2, PDC5, SLX4, DPH6, RMP1, SMD3, GID11, RNH203, YLR156W, YLR162W, UPS2, CBF5, ATG26, MMR1, NMT1, PWP1, PBA1,
YKE2, COQ9, QRI5, HRD3, SEC13, ATG38, CDC123, CPR6, RSA3, UCC1, YLR225C, BUR2, ADY4, BNA5, THI7, VPS34, ARV1, GPN3, MAP1, SSP120, CQD2, HSP60, LCB5, YPT6, DCS1,
CMG1, SMD2, YLR278C, RSO55, ECI1, NNT1, SEC72, YLR297W, YHC1, HRI1, MET17, ACO1, UBC12, BUD6, SFH1, PEX30, CHS5, MID2, NUP2, GAS2, RPL26A, CIS1, KAP95, NIT3, DCR2,
STE11, ARC18, STE23, VPS33, SKI2, DUS3, SFP1, DUS4, GAG1, VIP1, CDC73, RPN13, ATG17, TUS1, TDA5, MAG2, CRN1, TSR2, SIR3, ECM7, FPR4, SST2, GAB1, YLR460C, PGA3,
TUB3, PHO84, NDI1, YML119W, VAN1, TAF8, DAT1, CTK3, YML108W, ARG81, RAD10, GIM5, UTP14, PRE8, UFO1, YML082W, DUS1, TCB3, COG8, POB3, TEM1, MFT1, SUR7, GAL80, GSF2,
PRM6, VPS71, CGI121, RAD52, NDC1, USA1, YML6, CVM2, OST6, PSP2, PPZ1, TAF11, RAD33, SPT5, YAP1, GIS4, TRM12, GLO1, MIX17, CLU1, BUD22, ERG5, FMS1, MIH1, CCS1,
ARA2, ARG80, FAR3, RNA14, SOV1, VPS20, SEC14, AIP1, UTP15, MTG1, YMR099C, MUB1, MED11, FOL3, MGR3, PKR1, DLT1, JLP2, GID8, GAT2, LDO45, LDO16, SWP1, YMR155W, AIM36,
HLJ1, PAH1, FPY1, CTL1, YMR181C, SSO2, ADD37, RTP1, HSC82, MRPS17, SPG5, VTI1, ROT1, RAD14, ERG2, TOM40, PFK2, HFA1, YMR209C, MGL2, DML1, CEF1, SCJ1, GAS3, SKY1,
ERG8, MRE11, MTF1, RNA1, TAF9, RNT1, YHM2, FAA4, RKR1, YMR265C, RCE1, BUL1, RIT1, MRPL33, HSH155, PRC1, LIP1, ATM1, YME2, ADH2, FKS3, NIP1, UPA2, ELP6, PRE5,
FET4, RPD3, PFA3, LEM3, KRE1, PFS2, EMW1, KRI1, MCK1, TRF5, CLA4, MRX6, PUS4, MID1, CAF40, CUS2, HCH1, ERG24, PRM1, MET2, BOR1, IST1, PDR17, YIF1, ORC5,
RTC4, TEX1, NRD1, MPA43, RPA49, CRS1, KEX2, SIN4, YNL234W, CSL4, ELA1, JJJ1, SQS1, SSU72, VID27, MRX7, RIO2, WHI3, DUG3, YNL190W, SRP1, IPI3, PBR1, RHO5, NOP13,
MDG1, FMP41, SKO1, YNL165W, IBD2, RPL42A, CBK1, ASI2, IGO1, NSG2, CUZ1, YCK2, GIM3, INN1, RPC31, PGA2, YNL146W, SRV2, NAM9, YNL134C, TEP1, FAR11, NMA111, MRP35, TOM70,
NCS2, MLS1, YNL115C, DBP2, CYB5, NOP15, YAF9, AVT4, PHO23, END3, SAL1, TPM1, APJ1, TOM7, YDJ1, MTQ1, NOP2, YNL058C, OCA2, VAC7, SNI445, SFB2, ALG11, YNL040W, IDH1,
BCL1, RCM1, PUB1, HEF3, IDP3, ASI3, LST8, SWM2, VPS27, ATG3, LRO1, NRM1, PRP2, URK1, PHO91, SMM1, ARE2, YNR021W, SNF12, MPP6, SEC12, ALG12, PPG1, ABZ1, DBP6,
MRX15, MVD1, AGA1, TRM112, FPK1, YNR048W, BRE5, ESF2, MNT4, FRE4, YNR061C, PUL4, YNR066C, PDR18, AIF1, BDS1, YOL162W, CSS3, HXT11, ZPS1, SPT20, PEX11, CTR9, NOP8, RIB4,
RRP40, PPM2, BSC6, MED7, YOL131W, ALR1, YGK3, TRM11, HRP1, PTH4, INO4, YOL107W, NDJ1, TPT1, WRS1, RFC4, HAL9, MPD2, ATG19, REX4, MDM20, YOL075C, SDH5, NBA1, NUF2,
RIB2, CRT10, PRS5, MAM3, GPD2, YOL057W, GPM3, THI20, PSH1, GAL11, GSH2, LDS2, PSK2, PEX15, NOP12, PRE6, OPI10, GAS5, YOL029C, YAP7, MDM38, LAG2, IFM1, TSR4, DIS3,
YOL014W, COQ10, PFA4, IZH2, PHO80, RRP6, ALG6, YSP3, UTP23, TSR3, SGT2, SLG1, RTS1, ERP4, ROD1, HSP10, SFM1, DDL1, AHC1, STI1, WHI2, RAT1, TMC1, ASE1, YOR062C,
CYT1, ALG8, VPS5, VAM10, SKI7, RTS2, OST3, TCB1, YVC1, VPS21, PTC5, TMA46, CMR2, KTR1, CRC1, YOR111W, CEX1, AZF1, CIM1, RPO31, RTC5, PFY1, IAH1, BAG7, IDH2,
SMP3, MRPL23, RPB2, NFI1, PUP1, SME1, PNS1, DDP1, GET4, SEY1, YRM1, LAS17, TUF1, IES4, PEX27, TOA1, BFR1, DED1, RET1, SAS5, DSC3, MCP1, WTM2, WTM1, YOR238W,
MET7, SSP2, PUS7, CLP1, SEC63, RPT4, GCD1, RPN8, RBL2, HRK1, YTM1, TPO4, MOD5, RFM1, PLP2, RDL2, RRP36, YOR292C, RRS1, MUM3, YOR302W, MCH5, NOP58, SFG1, FAA1,
PMT3, LDB19, FRT1, MRS2, KRE5, YOR338W, PYK2, MEK1, HAP5, VTS1, PIP2, SCP1, MRS6, GPB1, NDD1, AMF1, FEX1, FEX2, SAM3, KEL3, APM1, CIN2, YAR1, SUI3, FAS2,
PCL8, THI6, LEA1, SRP72, AFT2, ETL1, APL5, DDC1, RSA1, MIY2, GUP2, MF(ALPHA)1, TCO89, PPQ1, CBC2, SPT14, DAP1, MEX67, TGS1, RRD2, PRP46, KES1, FRK1, SPP1, SPO19,
TAF14, TBF1, KAP120, TFB2, VPS30, MRP51, HOS3, SSE1, ELP4, ATG21, MGR2, EEB1, SEC62, SEC16, RPL21B, TIM50, MFM1, PDR12, LCL1, KTR6, OAZ1, ARL3, DIG1, NOP4, MRX11,
YPL039W, PMA2, SKS1, MET12, ULP1, VTC3, IRC15, RRP12, TAF3, RET3, RQC2, CIT3, PDH1, REC8, SUT2, RPA135, TIF6, AGC1, SRO7, HTS1, TIF5, PUF2, THP3, MCM16, ATG11,
TFB4, ARO7, FCY1, ISA2, NOT5, OPY2, MDM36, YPR084W, ASA1, SUA7, YPR089W, NVJ2, PRE2, ISR1, YTH1, RPN7, RPC40, MRD1, MRI1, YLH47, SCD6, NAT3, RRP9, TAZ1, RRP15,
YPR147C, URN1, TDA6, CUR1, KRE6, YPR172W, BET2, PRP4, AOS1, SEC23, DPM1, PZF1, MLC2, QCR2, YPR196W, ARR2, ECM1, CNE1, GPB2, PTA1, ERV46, CDC24, CDC19, YAL037W, RBG1,
FUN19, POP5, FRT2, DRS2, LTE1, FUN26, FUN30, TPD3, SYN8, DEP1, CYS3, SPO7, NUP60, SWD1, CDC15, UIP3, KTD1, DFP2, YAR064W, YAR066W, PHO11, IMD1, YAR075W, SEA4, MRX3,
ROX3, MAP2, AVT5, CDC27, ALG3, YBL081W, PET112, YBL071C, PRS4, SEF1, YEL1, SHP1, PTH2, PTC3, SEC17, MOH1, EDE1, PSY4, PRE7, ERD2, YBL036C, SHE1, YBL028C, PIM1, FUS3,
NTH2, RCR1, UGA2, GAL7, POA1, CDS1, CHS2, FAT1, GIP1, YRO2, MRX18, AKL1, TRM7, YBR062C, BAP2, TAT1, SEC18, UBC4, RFC5, SIP4, TRL1, ALY2, TAX4, IML2, PRY3,
ICS3, NET1, JEM1, UTP18, DLS1, YHC3, BIT61, LOG1, IRC8, SDH9, NSP1, HCA4, MAD2, MIP6

Microarray analysis - WT vs TF Deletion (indirect evidence; Moxley 2009, PMID 19346491). Strain BY4741. Condition: Grown in a pH-controlled chemostat environment with YNB + 10 mM 3AT (WT) and YNB + 0.1 mM 3AT (gcn4 mutant). Growth rate limited to 0.10 per hr due to histidine starvation and glucose supply. Transcription factor gene deletion. Genes negatively regulated (826):
MMS4, IML3, ALG1, CYC8, RAD16, CBP6, MRPS9, TBS1, APD1, RPB5, AMN1, ARL1, YPC1, MBA1, FTH1, SDS24, ATG12, ARC40, MRPS5, MRPL37, DUG2, MAL31, MAL32, MRC1, PRD1,
PEX34, KCC4, SGF29, YCL002C, MRPL32, DFP3, POL4, FEN2, SNT1, RBK1, LRG1, PRR2, ARF1, DLD1, CDC9, DMO2, CLB3, SAS10, LDB17, CCT4, ARF2, RDI1, PPH21, SRF1, CDC53,
PCL2, MSS2, POL3, RPP1A, MRK1, BRE1, MBP1, PRP11, SIR2, BSC1, ARP2, MPS1, ERP3, SLX5, MCD1, RCR2, MAF1, RAD61, KCS1, GCV1, REG1, EHD3, DBF4, PAA1, IPT1,
SNF11, STN1, TVP23, AFR1, DNF2, GIS1, MSH6, SPO71, YDR131C, SUP35, RSM24, NGG1, SCC2, PLP1, CAB5, CBS2, UME6, CPP2, MFB1, HTB1, HTA1, AMD2, YDR248C, PAM1, MET32,
CHL4, YAP6, DIN7, AKR1, PEX10, CCC2, MGP12, ATP5, BFR2, SUM1, TFB1, YFT2, SWR1, MSN5, YDR338C, ATP22, SPC110, ESC2, CDC40, RGA2, RPP2B, EFT2, URH1, PDR15, CAD1,
YDR444W, RPS18A, GUK1, PKH3, UGO1, PRP3, YDR476C, PAC11, PUF6, PLM2, SAM2, GIN4, SMT3, GRX2, EMI2, HSP31, FIT1, PAD1, FDC1, RMD6, DSF1, SIT1, CIN8, SDD1, POL5,
GDA1, YEF1, MCM3, ECM10, YEL023C, PXP1, EAF5, GLC3, YEA4, SPC25, ARB1, ACA1, SPO73, PCL6, FCY21, RRT13, RGI1, RNR1, PTP3, DOT6, RTT105, MAM1, BOI2, SPR6, COM2,
GDI1, FTR1, LSM5, YER152C, BCK2, BMH1, PDA1, ISC10, FAU1, YER187W, YFL065C, YFL064C, SNO3, AQY3, SEC53, OTU1, FET5, TUB2, RIM15, EPL1, GNA1, YFL012W, HXT10, SMC1, SAD1,
DCV1, CMK1, FAB1, SMC2, SAP155, HXK1, HFM1, ZIP2, ANK1, MCM6, EMP24, MDS3, CDC55, YGL185C, PMR1, CUP2, RAD54, SUT1, YIP5, RCK1, PCL10, SNT2, USE1, TOS8, SPC105,
NUP145, GUP1, RPB9, MRH4, PUS2, DUO1, ERV14, VIR1, RPL30, ERG4, PMC1, PRP18, ECT1, STF2, MCY1, MSB2, THG1, IMO32, ACB1, BUD9, LST7, SPR3, COX18, ART5, ROM1,
RPL11B, ESP1, TEL2, CLB6, YGR111W, COG2, CBF2, THI4, RSR1, YGR153W, NSR1, PUS6, MSM1, OKP1, TIM13, YGR201C, MRPL9, TOS2, PET54, AMA1, PHB2, SPG1, YAP1802, MPC3, GCN5,
GND2, TNA1, CAB4, YOR1, ARN2, ARN1, VMR1, GUT1, GOS1, YHL026C, YHL012W, LEU5, NEM1, ARD1, NCP1, FSH1, OSH3, SAM35, STE12, RTC3, GAR1, SBE22, CDC12, ERP5, DMA1,
NDT80, WSS1, YHR138C, SKG6, SPO16, RTT107, KEL1, TDA11, CTR2, STB5, OYE2, GND1, ERG9, EGD2, BNR1, NDC80, CSM2, TAO3, AYR1, POG1, QDR1, RSM25, SEC28, PCI8, RGI2,
NEO1, MET30, CAP2, IRR1, FAA3, URM1, AIM21, PAN1, YIR016W, MRS1, DAL1, DAL4, DAL2, NRE1, UBP12, RPS14B, SWE1, RBH1, RFA3, FMP33, DAS1, PBS2, NIT2, YJL118W, ASF1,
PRM10, YJL107C, IME2, MRPL49, BCK1, PET130, TPH3, MAD3, CYR1, SYS1, TMA22, REC107, MDE1, RBH2, PET191, ANB1, BFA1, KCH1, APS2, MNN14, AIM25, ECM27, ABM1, NNF1, EFM3,
MNS1, NMD5, XPT1, YJR149W, FRE2, JEN1, MNN4, MIA40, CNB1, FAT3, MRPL38, KDX1, RCN1, TGL1, MRPL31, RAD27, SLD2, HSL1, CWP1, YJU2, YJU3, YKL091C, HOT13, TEF4, SMY1,
OSI1, YNK1, NUP120, TMA19, ASK1, CSE4, DCW1, PRI2, PHD1, RGT1, AIM26, ARC19, CCE1, CAP1, MET14, PAP1, TOF2, GCN3, BCH2, DAL80, KAE1, YKR041W, YKR045C, FMP46, YKR070W,
AIM29, PXL1, PTR2, UBP11, MHT1, MMP1, GTT2, HSU1, JLP1, YLL056C, FRE6, LDB18, ATG10, PRP19, TPO1, DPS1, ADE16, COX12, RIC1, TRX1, STU2, YLR046C, FRE8, MLO50, OSW2,
ERG3, REX2, PET309, MEF1, BUD20, BOS1, SMC4, ERG27, CDC45, TIS11, ACF2, STM1, PCD1, PUS5, DPH5, RFX1, YLR177W, TFS1, TOS4, MDL1, HCR1, HMX1, PNP1, CLB4, TUB4,
CRR1, FRE1, TOP3, RCK2, SYM1, NDL1, HAP1, RED1, RPS28B, NEJ1, YCS4, PIG1, MCM5, PUT7, MEC3, GSP1, CDA1, SPH1, CDC3, NKP2, MMS22, RPS25B, RPP0, RPS22B, ELO3,
STP3, CTF3, NAM2, SMC6, SWC7, VAC14, BDF1, ECM30, YML131W, RSC9, GTR1, NAB6, COQ5, ZDS2, SEC65, CAC2, TSL1, ALO1, CFF1, ITT1, PIF1, SPC2, CYB2, PRP39, YMD8,
NSE5, APT1, MRPL39, YML003W, AIM34, MVP1, PLB2, PEX9, UBC7, RSF1, EIS1, RCH1, IMP2, MSN2, NUP116, STV1, BUB2, FET3, AEP1, TVP18, PDS5, CTF18, ISF1, SRT1, PGM2,
MYO5, ASC1, SPC24, ASI1, FDO1, TIF34, MRPS8, MSS11, MME1, CEP3, SPT21, GCV2, RPL36A, CLN1, YMR206W, GUA1, TAF7, RNH1, BCH1, ADG3, MLO1, PET111, ROY1, RSN1, ZDS1,
ATR2, CAT8, AEP2, NGL2, HAS1, GOT1, DYN3, DIA1, MDJ2, ATP11, RFA2, MRPS18, YPT11, TOS6, PCL1, GOR1, TOF1, ALP1, BSC4, PIK1, POL2, ATX1, DSL1, SIP3, SLA2,
YTP1, BNI4, CNM67, SSB2, YNL208W, PSY2, GCR2, YNL193W, CHS1, KAR1, RPS3, RIA1, PGA1, MPF1, AAH1, TOM22, SPC98, POL1, RAS2, APP1, YPT53, PMS1, MSG5, YNL034W, YNL033W,
SIW14, KTR5, SAM50, YNL018C, SPO1, PET8, ATO2, CSE2, TIM23, ATP23, MRPL50, YNR064C, CDC33, GAS4, RPS19A, RPL18A, WSC3, ITR2, PHM7, BRX1, APM4, AIM39, NTG2, MSE1, HRD1,
DNL4, PET127, CIN5, HMS1, SHE4, CYC2, HIR2, DBP5, SLD7, NRT1, SGO1, CDC21, BUD21, TGL5, WHI5, LPX1, ECM3, RKI1, YOR097C, GCY1, YOR131C, VPS17, ELG1, PET123, RPS28A,
SYC1, DCI1, ULS1, SLK19, MCA1, MGM1, SRL1, HEM4, YOR283W, HUA2, RDL1, ISW2, RRG7, HSH49, SNC2, SCD5, YOR342C, PUT4, MNE1, PRE10, YOR365C, RPS12, GDH1, ATF1, RDR1,
FRE3, FRE5, PHR1, YOR389W, YPL278C, YPL277C, PBI1, ACM1, BBP1, HFI1, GYP5, RBD2, ENV7, NSL1, SSO1, USV1, MMT2, FLC1, SAR1, CSM4, OXR1, MRN1, CTI6, CUP9, OYE3,
ATG29, SET6, PRM4, PEP4, RAD53, ATG5, POC4, UME1, RDS2, HHO1, CQD1, RLM1, MOT1, RPS9A, MUK1, RGL1, SUR1, CAM1, ELC1, SSN3, ISM1, EGD1, PHO85, SWI1, CIP1,
CHL1, SNF8, HAL1, ICL2, YME1, YPR027C, CSR2, ARP7, ERV2, SMK1, YPR063C, SPE3, MRL1, MRPL51, COG4, CLB5, THI22, RPS23B, CTF4, KAR3, SUE1, NCA2, GPH1, CSA1, GDH3,
BDH1, FLC2, AIM2, CYC3, MAK16, RFA1, SEN34, SWH1, FLO1, YBL112C, PKC1, MRP21, TEL1, SSA3, PIN4, YBL044W, FUI1, APL3, POL12, FMT1, LAA2, ALK2, HTA2, HTB2, DSF2,
HHF1, HHT1, GAL1, EDS1, FIG1, REG2, RFS1, YBR053C, UBP14, ECM2, NRG2, TIP1, ALG14, SLM4, POL30, KHA1, SRS2, ARP4, SMC3, MRPL8, NUP192, IRC18, YAR009C, CSH1, YAR010C,
GIP2

Microarray analysis - WT vs TF Deletion (indirect evidence; Moxley 2009, PMID 19346491). Strain BY4741. Condition: Grown in a pH-controlled chemostat environment with YNB + 10 mM 3AT (WT) and YNB + 0.1 mM 3AT (gcn4 mutant). Growth rate limited to 0.10 per hr due to histidine starvation and glucose supply. Transcription factor gene deletion. Genes positively regulated (574):
YMC2, LYS2, TEF2, YBR137W, ADH5, RTC2, YSW1, CNS1, TYR1, ECM31, DER1, MET8, PYC2, PCS60, MCX1, GPX2, HIS7, ARO4, MTC4, RIB5, POP4, TAE1, UBX7, KTA1, MGR1,
HIS4, RNQ1, AGP1, ILV6, STP22, MAK32, YCR023C, RRP43, ACL1, THR4, TVS1, EMA35, RDS1, AAD3, GGC1, NUS1, YDL186W, DLD2, AIR2, GLT1, UGA3, RPN5, CDC48, EXP1, YFH1,
IWR1, KIN28, QRI7, YDL086W, MCH1, PRM7, RTK1, DIA3, RPT2, SNQ2, LYS14, ARO3, KRS1, BAP3, TGL2, UBC5, DOS2, RAD55, PET100, VPS41, ILT1, UBC13, TMS1, TRS85, TRM1,
SWF1, ARO1, SAN1, RPA14, HOM2, TAF10, LYS4, PEX5, HSP78, GLO2, SSD1, YDR341C, YPS7, TRP4, BCS1, ARO10, ADE8, SIZ1, DFM1, ERD1, SNX41, CYM1, PPM1, TRS31, PHO8,
VPS60, RIB3, IZH1, GNP1, FPR2, AGE1, RBA50, CAB1, HPA3, CAN1, GLY1, CYC7, BUD16, GCN4, IRC22, FAA2, YAT2, HVG1, GLN3, MXR1, HOM3, HIS1, HMF1, CEM1, ARG56,
VTC1, ALD5, SER3, ILV1, TRP2, MET6, VFA1, MYG1, GRX4, TMT1, FMP10, PUG1, FMP32, CAK1, CAF16, MDJ1, WWM1, VTC2, ATG18, HIS2, PTR3, MET10, CNN1, BNA6, RTG2,
RTF1, MTO1, ADE57, SAP4, SHE10, SDT1, NIF3, MDM34, YPT32, ARO8, TPN1, STR3, ATG1, TOS3, LYS5, PEX14, ARO2, ROG1, GPI10, HUL5, CEG1, MET13, ARO5, YGL114W, TAF6,
SEH1, MF(ALPHA)2, SGF73, PKP2, DST1, TRP5, JAC1, PDR1, LEU1, EFM5, CUL3, TFG2, ERV1, UFD1, MUP1, RSC1, ADE6, MRPL25, DBF2, DRN1, SRB5, CLD1, ASN2, YIP1, TYS1,
HIP1, PDX1, SNG1, PCT1, ADE3, CIR1, SER2, MIC26, YGR237C, PEX21, FOL2, RNH70, MAL13, DFP4, CBP2, MUP3, OCA5, RIM101, STP2, ARG4, DED81, YHR020W, MAS2, THR1, YHI9,
PIH1, PUT2, DDE1, PCL5, ERG7, YHR078W, LRP1, HXT4, HXT1, BIG1, GRE3, UBA4, CIA2, ARO9, YHR140W, MTC6, YAP1801, MPC2, CDC23, ENO2, NVJ1, SMN1, BAT1, SOA1, YIL165C,
NIT1, HIS5, YIL092W, CAB2, AIR1, THS1, SNP1, VHR1, GPP1, MMF1, APQ12, NOT3, PRM2, CST6, SSM4, FAF1, CFD1, IST3, MET28, LYS1, REE1, NUC1, YJL206C, ACO2, GON7,
PIR5, SNA3, SMT1, RPB4, URA2, VTC4, ILV3, LSM8, BNA1, TOR1, JSN1, IME1, JJJ3, VPS25, CPA2, PXP2, IBA57, STR2, MET5, YJR154W, AAD10, COS9, SRY1, TRP3, ADD66,
SSH4, APN1, KTI12, AAT1, UTP11, LHS1, MAE1, SKA1, CDC16, PUT3, IRS4, ALY1, DBP7, CAF4, UTH1, UIP5, PLN1, RHO4, TFA2, OAF3, CCP1, MET1, SIS2, YKR075C, HBS1,
BAS1, SIR1, GRC3, ISA1, SSA2, BRE2, AAT2, MLH2, PDC1, SPT8, XYL2, ALT1, SUL2, LCL2, YLR108C, SRN2, DCN1, PUT1, YLR152C, ACS2, MAS1, PEX13, UPS1, CCC1, LIP2,
YLR257W, COQ11, TAD3, CWC24, ORM2, ILV5, ATG33, ADE13, REH1, URA4, CNA1, CAR2, LEU3, ERO1, ATR1, TAF13, VPS9, WAR1, FPR3, DAK1, CAT2, RCF1, TSA1, TRM9, TAF4,
PLB1, HXT2, SEC59, STB4, MAC1, AAC1, SEN15, SAM37, ARG7, RIM9, IRC21, PDL32, CTF13, SNO1, SNZ1, ILV2, EUC1, ADE17, NUP53, TPP1, YMR187C, ICY1, ERG12, FMP42, GTO3,
TMA23, URA10, ADE4, GLC8, TGL3, YMR321C, ABH1, PHA2, DAL82, SKP2, ZIM17, BXI1, FOL1, NAR1, LAP3, URE2, POP1, ADE12, NPR1, NRK1, ESBP6, NAF1, DMA2, RPC19, YNL108C,
LEU4, MET4, OCA1, YNL095C, SNN1, EOS1, IMP4, MLF3, NCE103, FAP1, SIS1, HRB1, RCF2, BUD17, SOL1, ZRG17, LYS9, POP2, BIO4, BIO3, YNR065C, YNR068C, BSC5, ARG8, SMF1,
MCH4, YPQ1, SPO21, MET22, ARG1, SIL1, YOL024W, TAT2, IRC23, STD1, LEU9, RPT5, ADE2, ORT1, LCB4, HEM15, SER1, LIP5, MRM1, HIS3, MCT1, ODC2, DFR1, ABP140, GPN2,
PNT1, MPD1, CPA1, DGK1, PRO2, ALA1, TEA1, UBC11, CIR2, SAM4, DIP5, YPL264C, YAH1, ATG41, HSP82, YPL229W, CET1, CBP3, PUS1, TYW1, PGC1, NAB3, POS5, CDC60, PET20,
GIP3, ISU1, CAR1, GDE1, YPL108W, DPC25, INA17, PNG1, SSU1, GRX5, SRL4, TRM44, HAT1, YPR003C, AIM45, CCL1, GLN1, VMA13, TIP41, TAH18, MAK3, BRR1, YMC1, JID1, DBF20,
ANT1, SPN1, MEP3, ASN1, YPR148C, MET16, BSP1, ATG13, OPT2, SGE1, GEM1, SPC72, BOL3, SNC1, NTG1, BUD14, ADE1, YAR068W, RTG3, SFT2, ECM21, BNA4, HOI1, ILS1, ECM13,
STU1, RIB1, POP8, PDR3, YPK3, PDX3, QDR3, ZTA1, FMP23, GWT1, ARG3, PSF2, ARG2, YJL070C, BNA3, ZAP1, PEP8, UBX6, TAD2, KAR2, LYS20, IMP21, LYS21, AAP1

Microarray analysis - WT vs TF Deletion (indirect evidence; Staschke 2010, PMID 20233714). Strain WY798. Condition: Grown in synthetic medium (SD) (2% dextrose, 0.5% ammonium sulfate) + amino acids w/o histidine (SC medium). Cells treated for 1 h with 10 mM 3-AT. Transcription factor gene deletion. Genes positively regulated (1323):
PAU8, PHO5, PBY1, RXT2, YBR099C, FES1, EXO84, SND3, IML3, LYS2, YBR124W, VMA2, YBR134W, MAK5, RTC2, ARA1, TBS1, CNS1, SLI15, ICS2, SSE2, ECM31, DTR1, YPC1, NTC20,
YBR190W, YBR197C, TAF5, MCM7, FTH1, SDS24, HPC2, MCX1, SLX1, ROT2, YBR232C, PBP2, ARC40, ERT1, RRT2, SRB6, RIB5, SHG1, TAE1, SHM1, SDH8, HAB1, YBR287W, SNF5, PCA1,
MAL31, CHA1, PRD1, PBN1, LRE1, MGR1, PDI1, GLK1, GFD2, STE50, FRM2, LEU2, ILV6, PGK1, RBP95, PET18, MAK31, HSP30, SLM5, PER1, RRT12, ARE1, ACL1, YIH1, YCR064C,
RAD18, SED4, SSK22, SOL2, SRB8, YCR085W, OCA4, AAD4, PHO13, MFG1, RRI1, YDL211C, RTN2, TRM8, YDL199C, YDL196W, SEC31, ARF1, UFD2, YDL187C, AIR2, GLT1, UGX2, CDC9, DMO2,
COP1, SCM3, ARF2, STF1, CYK3, TRM3, TMA17, PHO2, QRI7, YDL096C, ASM4, SUB2, RPL13A, THI3, YDL068W, IDP1, MBP1, SIT4, GPR1, MPS1, RTK1, YDL023C, GPD1, OSH2, TSC13,
YDL012C, GRX6, MCD1, RMD1, NTH1, RCR2, PSF1, MLG1, DAS2, ENA2, RSM10, YDR061W, AIM7, RPS13, IPT1, AFR1, RLI1, YDR094W, MSH6, SPO71, ARP10, TRS85, YDR109C, FOB1, ALT2,
YDR114C, VBA4, RGP1, RUB1, SAN1, CTH1, ENT5, HOM2, STB3, NVJ3, PLP1, UPS3, YDR187C, SLY1, RVB1, HST4, YDR193W, REF2, CBS2, SPC19, CPP2, ADR1, RAD9, CRF1, IVY1,
COX20, SNU56, PRP28, TRS23, CHL4, DIN7, AKR1, CCC2, GLO2, PMP3, HRQ1, SSD1, DPL1, BFR2, CFT1, PFU1, GIC2, OMS1, ASP1, MRPL35, PEX3, YDR341C, HXT3, ATP22, TRP4,
ATP17, MUS81, SXM1, HPT1, DIT2, RPB7, YDR415C, SYF1, YDR417C, RAD30, RPN9, PPM1, LRS4, APT2, YHP1, YDR455C, PEX29, VPS60, RIB3, SLD5, IZH1, MZM1, VPS3, PUF6, FPR2,
SPS2, SPS1, AGE1, SNA2, QCR7, CAB1, YDR535C, PAD1, PAU10, PCM1, FRD1, GLY1, UTR2, HYP2, MCM3, BUD16, GEA2, NPP2, GLC3, YEL008W, MIT1, HEM14, GPA2, RPN3, CHO1,
GLN3, PET117, PCL6, THO1, ICL1, ALD5, YER076C, GET2, TRP2, MET6, AIM11, RAD51, AST2, FLO8, KAP123, SPR6, VFA1, YER137C, COX15, BCK2, ADK2, ECM32, PDA1, FAU1, TOG1,
PUG1, YER187W, AGP3, DAK2, CAF16, FRS2, PAU5, SMX2, YFL015C, YFL012W, SEC4, RPN11, SAD1, GSY1, AIP5, PES4, HIS2, ECO1, PRE4, HXK1, PAU11, MNT2, ADH4, TAD1, CSE1,
HAP2, MTO1, SAP4, MTC3, VRG4, SDT1, NIF3, SKI8, YPT32, KEX1, ARO8, MCM6, DSD1, YGL193C, CDC55, YGL188C, ATG1, TOS3, PEX14, INO80, ARO2, RRT6, MET13, COQ8, CUE3,
ARC1, SEH1, TOS8, PAN2, NUP145, MF(ALPHA)2, YGL088W, MAD1, LCL3, MIY3, YGL081W, RIM8, YGL042C, HEM2, YGL024W, PIB2, ALK1, KAP122, PUF4, PDR1, ECT1, YGR017W, ERV1, YGR035C, ACB1,
MTE1, RME1, FMP48, YGR067C, CLB6, MEP1, YGR122W, PPT1, ASN2, VSB1, YGR130C, YGR137W, SKN1, ECL1, NAT2, RSR1, PTI1, MTR3, TRS65, PEX35, PUS6, YGR176W, TFG1, HGH1, PCT1,
YCH1, MVB12, YGR210C, ZPR1, TOS2, PET54, BNS1, NAS6, YHB1, KEL2, CPD1, RIE1, MTM1, TNA1, YGR266W, YGR269W, YTA7, YGR272C, YGR273C, SCW4, BIO2, PAU13, YHL042W, ARN1, CBP2,
YHL037C, SPO11, OPI1, APM2, MCO14, PRS3, SHU1, HSE1, LEU5, DIA4, YSC83, MAS2, THR1, VMA16, BRL1, PUT2, MSC7, INM1, YHR054C, FYV4, VMA22, RPP1, ERG7, PTC7, YHR078W,
LAM4, SAM35, RTC3, YNG2, GRE3, CDC12, GGA2, ARP1, CHS7, LAM1, REC104, MTG2, OYE2, SVP26, GND1, IKI1, AIM46, SMN1, MNL1, SKN7, IMD2, YIL165C, NIT1, POT1, UBP7,
GUT2, VPR1, MLP2, ATG32, OM45, RRT14, STH1, QDR2, RPI1, POR2, SEC24, FMC1, VHR1, YIL055C, GPP1, RPL34B, DFG10, PIG2, APQ12, BCY1, YIL032C, ULP2, TIM44, BAR1, PDR11,
DSN1, STS1, YIR020C, INA22, DAL4, LYS1, NRE1, PAU15, YIR044C, PAU1, IMA4, YJL213W, CBP1, NUC1, MBB1, CDC6, GON7, ATP12, KRE9, HAL5, TPK1, VPS35, INO1, RPA34, ROQ1,
YAK1, AIM23, TRK1, MTC1, NCA3, MDV1, PAM16, CHS6, BCK1, YJL017W, CYR1, SAG1, SUI2, CAL4, ESS1, TAH11, ANB1, UTR1, CCT5, YAE1, LIA1, MOG1, BIR1, GRR1, YJR098C,
VPS25, PXP2, NNF1, STE24, JHD2, IBA57, RSF2, YJR128W, EFM3, MNS1, XPT1, MET5, RPS4A, HMS2, MPH3, PAU16, SRY1, JEN1, TRP3, UBA1, EAP1, PTK1, MIA40, MST1, SDS22,
ACP1, DPH2, HYM1, PIR1, YKL162C, LTV1, MRP8, CTK1, RCI50, RMA1, PMU1, YPK1, OAC1, SBA1, APN1, SLD2, AAT1, SEG2, YPF1, CUE2, SRX1, YKL063C, DCW1, PRI2, PHD1,
VPS24, PTM1, RGT1, TUL1, YKL033W-A, YKL030W, TCD2, PUT3, UFD4, CAP1, SFT1, PAP1, ECM9, MEH1, RSC4, FPT1, HEL1, IRS4, DBP7, DID2, GAP1, YSR3, GLG1, KTR2, LAS1,
DRE2, SIS2, YKR073C, MSA2, PXL1, SRL3, PTR2, BAS1, FLO10, YLL066C, PAU18, GTT2, YBT1, GRC3, RIX7, ISA1, SSA2, POM33, COX19, DPS1, LMO1, SSL1, PSR2, AAT2, RPL15A,
YLR031W, RAD5, PAU23, NFG1, MLO50, BUD28, PER33, MEF1, RGR1, BUD20, EMP46, GAL2, CSF1, XDJ1, GEP5, SUL2, NYV1, YLR108C, HOG1, MSL5, YPS1, ZRT2, PDC5, SLX4, RKM5,
RRN5, PCD1, YLR152C, ACS2, MAS1, SHH4, IDP2, YLR179C, MMR1, HCR1, UPS1, PNP1, ATG38, CPR6, MSC3, BNA5, LIP2, ARV1, IRC20, RCK2, NDL1, HSP60, LCB5, RED1, ECI1,
GUF1, ACO1, NKP2, YLR317W, VPS65, NMA1, CHS5, RPP0, YLR345W, NIT3, LUG1, ILV5, YLR358C, NMD4, GRX8, RPS22B, PSY3, REH1, RPS29A, ATP10, CST9, SFP1, VIP1, CTR3, PUN1,
YLR415C, CDC73, YLR419W, MAG2, SEN1, CAR2, LSM3, MRPL4, SIR3, FMP27, PDP3, YLR460C, YML131W, MSC1, RSC9, PGA3, TUB3, NGL3, ATR1, VAN1, URA5, MDM1, CAC2, TSL1, TAF13,
YML096W, RAD10, YML082W, ATP18, TDA9, DUS1, WAR1, COG8, NTE1, YML053C, GAL80, PRP39, AMD1, RAD52, NSE5, APT1, UNG1, VRL1, MVP1, PLB2, ADI1, SEC59, STB4, MSS1, PEX12,
YMR027W, EIS1, IMP2, MSN2, ARA2, ARG80, MCM1, YMR052C-A, STB2, BUB2, ARG7, RIM9, AEP1, SOV1, NAT4, VPS20, SEC14, YMR082C, YMR084W, YMR085W, VBA1, YMR090W, AIP1, CTF13, SNZ1,
MTG1, PGM2, MYO5, HFD1, EUC1, RPL15B, PKR1, REC114, GAT2, PSO2, RIM11, SIP5, FDO1, TIF34, LDO45, LDO16, NUP53, HLJ1, MSS11, PAH1, MLH1, DDR48, SIP18, MMT1, SPT21,
YMR187C, MRPS17, MRPL24, YMR194C-A, ICY1, YMR196W, CIK1, PFK2, DML1, SKY1, TRS130, UBP8, COA6, RKR1, MLO1, YMR253C, ROY1, CUE1, TMA23, DSK2, ATR2, GPI12, RIT1, NGL2, DSS1,
HSH155, TDA1, HER2, GSR1, DYN3, SCW10, GAS1, TGL3, YMR315W, DIA1, ADH6, YMR321C, SNO4, COS1, DDI2, SNO2, SNZ2, AAD14, EGT2, VNX1, DAL82, RFA2, SKP2, STB1, MCK1,
MRPS18, YNL303W, PUS4, MID1, WSC2, ALP1, LYP1, PIK1, YNL266W, FOL1, GIS2, RTC4, RAD50, RPA49, SLA2, YNL235C, YNL234W, BNI4, ELA1, JJJ1, YNL226W, CNM67, SQS1, POP1, ADE12,
PPN2, MRX7, YNL208W, SPS18, YNL203C, SPS19, GCR2, YNL198C, SLZ1, YNL195C, CHS1, DUG3, SRP1, SWT21, RPS3, PSD1, IBD2, RIA1, IGO1, YCK2, PGA2, AAH1, EAF7, TOM22, CPT1,
FAR11, SPC98, MLS1, DMA2, YNL115C, YAF9, LEU4, POL1, OCA1, MKT1, PMS1, SWS2, EOS1, TPM1, NIS1, MSK1, RNH201, LAT1, TOM7, RPL16B, SUN4, YDJ1, MTQ1, GCD10, ARP5,
YNL058C, YNL057W, MSG5, COX5A, IDH1, NCE103, BCL1, KTR5, CRZ1, SAM50, FAP1, YNL011C, SIS1, LST8, MRP7, CIT1, ATO2, LRO1, NRM1, YNR014W, RCF2, SNF12, YNR025C, ZNG1, SOL1,
FPK1, MSO1, POP2, BIO5, YNR064C, YNR066C, BSC5, MAN2, PAU6, AAD15, YOL163W, PAU20, ENB1, GRE2, YOL150C, RRP40, PPM2, ARG8, BSC6, PFK27, TRM13, MCH4, MSN1, PAP2, ZEO1,
INO4, YOL106W, WSC3, ITR2, PKH2, RFC4, MSH2, DUF1, ADH1, IRA2, BRX1, DSC2, NBA1, MET22, ARG1, YOL057W, AIM39, PSK2, PRE6, YOL037C, YOL036W, YOL035C, MSE1, OPI10, MDM38,
LAG2, TSR4, CMK2, IRC10, HRD1, RCL1, CSI2, SIN3, IZH2, PHO80, YSP3, TIR4, AUS1, YOR013W, ERP4, HSP10, DDL1, BUB3, CIN5, EXO1, CYC2, YOR055W, ASE1, CKA2, YNG1,
MSA1, VPS5, LPX1, VPS21, ECM3, RKI1, YOR097C, KTR1, RAS1, VAM3, LEU9, TFC7, CIM1, RPO31, RGA1, ORT1, VPS17, ARP8, PNO1, YOR146W, MDM32, RPB2, PDR5, NFI1, PNS1,
YRR1, DDP1, GLN4, YRM1, SER1, TUF1, IES4, MRM1, HIS3, YOR203W, DED1, PTP2, SAS5, SPR2, RFC1, ODC2, DSC3, MKK1, CLP1, SEC63, TRE2, CDC31, HNT3, RPT4, GPN2,
RBL2, HRK1, FSF1, TPO4, HEM4, YOR292C, TIM18, MBF1, YOR300W, YOR302W, CPA1, HSH49, PMT3, MYO2, PDR10, KRE5, TEA1, YOR343C, TFB6, SOG2, MSC6, PIP2, MRS6, ALD4, FRE3,
YOR385W, PHR1, FDH1, YOR389W, YPL277C, ATP15, DIM1, YPL264C, APM1, YPL257W, CLN2, BBP1, YAH1, ATG41, RPL36B, YPL247C, RBD2, YPL245W, CIN2, SSO1, USV1, ALG5, MMT2, GRE1, PCL8,
THI6, PUS1, RKM1, TYW1, TPK2, AFT2, CSM4, ETL1, POS5, MF(ALPHA)1, UIP4, CTI6, CBC2, CUP9, TRE1, COX10, OYE3, MLH3, SVS1, CDC60, PRM4, KIP2, PEP4, PPT2, YPL142C,
ODC1, SPC29, VPS30, IDI1, HOS3, YPL114W, YPL113C, PEX25, CAR1, YPL108W, SSE1, MSD1, FMP30, ELP4, RLM1, YDC1, MOT1, YPL080C, GPI2, GCR1, YTA6, MUK1, TIM50, YPL062W, PDR12,
LEE1, OAZ1, DIG1, NOP4, YPL035C, SRL4, SVL3, PHO85, CTF19, HST2, RQC2, NCR1, AEP3, LSP1, ULA1, HAT1, CIT3, HAL1, ICL2, HAA1, RPA135, MRX21, YME1, CSR2, ERV2,
YPR044C, MCM16, TAH18, ATG11, TFB4, YMC1, ARO7, JID1, ROX1, YPR077C, MRL1, DIB1, MDM36, YPR084W, ASR1, YPR099C, SNT309, ISR1, RPN7, GLD1, ALE2, RRG8, THI22, CTR1, MSS18,
MEP3, ASN1, YPR146C, YPR147C, YPR148C, MAY24, NCA2, TPO3, MET16, YPR172W, CSA1, DPB2, HDA3, AOS1, GDB1, PZF1, HPA2, YPR196W, GEM1, GCV3, FRT2, DRS2, PMT2, RFA1, ADE1,
PAU7, UIP3, KTD1, IMD1, RTG3, MRX3, HOI1, CDC27, ATG8, ILS1, SSA3, PRS4, PTC3, TOD6, ECM13, MRPL16, MCM2, PEP1, RRN6, LAA2, SLA1, LDB7, HTB2, GPI18, GRX7,
CPP1, OLA1, CDS1, RKM3, FAT1, TCM62, RPS11B, PRP6, MRX18, MUM2, YBR062C, NRG2, RDH54, PFF1, YBR075W, SPT7, UBC4, YBR085C-A, POL30, IML2, PRY1, NET1, ARG2, UTP18, YJL067W,
MPM1, MTR4, SDH9, MHP1, IRC18, TAD2, KAR2, YJL032W, ECM19, NFT1, YKR104W, SNR19, LYS20, MIP6, SNR128, MNC1, AAP1, SNR36, SNR45, SNR6, SNR79, YBR109W-A, YIL100C-A

Microarray analysis - WT vs TF Deletion (indirect evidence; Staschke 2010, PMID 20233714). Strain WY798. Condition: Grown in synthetic medium (SD) (2% dextrose, 0.5% ammonium sulfate) + amino acids w/o histidine (SC medium). Cells treated for 1 h with 10 mM 3-AT. Transcription factor gene deletion. Genes negatively regulated (1497):
SEO1, FLO9, TIM12, PHO3, YMC2, VID24, AIM3, ALG1, YBR113W, TKL2, CBP6, MRPL36, TFC1, PTC4, TPS1, OPY1, MEC1, ADH5, YSW1, IFA38, CDC28, TOS1, TYR1, SMP1, RPL21A,
MED8, AIM4, KTR4, DUR12, YBR209W, MET8, ATG12, PYC2, YBR225W, SWC5, ABD1, THI2, ALG7, HIS7, ARO4, TRS20, MTC4, POP4, MIC12, TSC10, PPS1, SAF1, DUG2, YBR284W, APE3,
APM3, SUL1, PHO89, PAU24, COS2, YCL065W, MRC1, PEX34, KAR4, APA1, SPS22, RRP7, HIS4, AGP1, YCL023C, NFS1, STP22, YCL002C, SAT4, ADY2, CTO1, SRD1, YCR018C-A, YCR022C, YCR023C,

Systematic name: YEL009C
Product: amino acid starvation-responsive transcription factor GCN4
